Balancing Calcium Signals through TRPC5 and TRPC6 in Podocytes
Balancing Calcium Signals through TRPC5 and TRPC6 in Podocytes. Anna Greka, et al. J Am Soc Nephrol. 2011 Nov;22(11):1969-1980. PMC3231779, F4

A model for multiple signaling pathways in podocyte injury: Is a multidrug, synergistic therapy the answer to proteinuria? A synthesis of work by many groups suggests that multiple signaling levels are involved in the Ang II–mediated regulation of podocyte function in health and disease. Level 1 consists of the binding of Ang II, whose availability is limited by ACE inhibitors, to AT1Rs, which are blocked by ARBs. Subsequent activation of TRPC5 and TRPC6 channels on level 2 results in Ca2+ influx into podocytes. TRPC5-driven signaling may predominate under pathologic conditions of excess Ang II and/or Rac1 activity. TRPC5-targeted agents may therefore be a novel therapeutic approach to proteinuria. On level 3, Ca2+-activated phosphatases (calcineurin) or kinases (PKA and CamKII) battle for downstream effects on their mutual targets, synaptopodin and NFAT (level 4). Synaptopodin-preserving agents such as CsA exert their antiproteinuric effect by blocking the calcineurin-initiated degradation of synaptopodin. Stabilization of synaptopodin protein abundance or inhibition of NFAT signaling may be another therapeutic approach to proteinuria. On level 5, Rac1, RhoA, and Cdc42 battle for downstream effects on the actin cytoskeleton. Inhibition of Rac1 has an antiproteinuric effect in vivo, perhaps because of the decreased activity of mineralocorticoid receptors (MR), similar to treatment with Eplerenone (level 6). Synergistic mechanisms on level 6 include (a) the Rac1-driven insertion of TRPC5 channels in the plasma membrane (level 6), which potentiates the activity of Rac1 in a positive feedback loop, and (b) the effects of Rac1 on the actin cytoskeleton, resulting in maladaptive podocyte foot process motility, which correlates with proteinuria (level 6). RhoA and Cdc42 also affect the actin cytoskeleton (level 6). NFAT promotes TRPC6 transcription (level 6). Although AngII and AT1Rs are centrally important in podocyte Ca2+signaling, inputs from many other pathways are likely to modulate the molecular events in each of the signaling levels, for example, signaling through the Nephrin pathway. This model also offers an explanation why the combined inhibition of several levels is necessary for effective and sustained antiproteinuric treatment (TLRs, toll-like receptors; RTKs, receptor tyrosine kinases).
